Erythropoietin activates RAS

Organism: Homo sapiens
Source: Reactome R-HSA-9027284; GO: positive regulation of Ras protein signal transduction (GO:0046579)

The RAS guanine nucleotide exchange factors SOS1 and VAV1 bind indirectly to the phosphorylated EPOR via CRKL, SHC1, and GRB2 (Miura et al. 1994, Hanazono et al. 1996, Odai et al. 1997, Arai et al. 2001, reviewed in Kuhrt et al. 2015) . The phosphorylated cytoplasmic domain of EPOR binds CRKL, which is then phosphorylated (Arai et al. 2001). Phosphorylated CRKL binds SHC1, which is then phosphorylated and binds either GRB2:SOS1 (Barber et al. 1997) or GRB2:VAV1 (Hanazono et al. 1996). SOS1 and phosphorylated VAV1 catalyze the exchange of GDP for GTP bound to RAS, that is, RAS:GDP is converted to RAS:GTP.
Evidence (PubMed): 8677749, 25887776, 9209406, 8978277, 7961995, 11443118

Part of: Signaling by Erythropoietin

Steps in order:

Reaction 1: EPO:p-EPOR:p-JAK2:LYN:IRS2 binds CRKL:RAPGEF1
Equation: CRKL:RAPGEF1 [cytosol] + EPO:p-8Y-EPOR:p-12Y-JAK2:LYN:IRS2 [plasma membrane] -> EPO:p-8Y-EPOR:p-12Y-JAK2:LYN:IRS2:CRKL:RAPGEF1 [plasma membrane]
CRKL, in a constitutive complex with RAPGEF1 (C3G, a nucleotide exchange factor for RAP1), binds the cytoplasmic domain of EPOR in the region of phosphotyrosine-460 (Arai et al. 2001).
Where:
  CRKL:RAPGEF1 = complex of RAPGEF1, crkL
  EPO:p-8Y-EPOR:p-12Y-JAK2:LYN:IRS2 = complex of p-8Y-EPOR:p-12Y-JAK2:LYN:IRS2, EPO
  p-8Y-EPOR:p-12Y-JAK2:LYN:IRS2 = complex of 2 p-12Y-JAK2, 2 LYN, 2 p-8Y-EPOR, 2 IRS2
  p-12Y-JAK2: with O4'-phospho-L-tyrosine at 868, O4'-phospho-L-tyrosine at 966, O4'-phospho-L-tyrosine at 972, O4'-phospho-L-tyrosine at 1008, O4'-phospho-L-tyrosine at 813, O4'-phospho-L-tyrosine at 119, O4'-phospho-L-tyrosine at 221, O4'-phospho-L-tyrosine at 372, O4'-phospho-L-tyrosine at 373, O4'-phospho-L-tyrosine at 570, O4'-phospho-L-tyrosine at 637, O4'-phospho-L-tyrosine at 1007
  p-8Y-EPOR: with O4'-phospho-L-tyrosine at 368, O4'-phospho-L-tyrosine at 426, O4'-phospho-L-tyrosine at 454, O4'-phospho-L-tyrosine at 456, O4'-phospho-L-tyrosine at 468, O4'-phospho-L-tyrosine at 485, O4'-phospho-L-tyrosine at 489, O4'-phospho-L-tyrosine at 504
  EPO:p-8Y-EPOR:p-12Y-JAK2:LYN:IRS2:CRKL:RAPGEF1 = complex of CRKL:RAPGEF1, EPO:p-8Y-EPOR:p-12Y-JAK2:LYN:IRS2
Evidence (PubMed): 11124936, 11443118
Follows, from another pathway: Phospho-JAK2 phosphorylates EPOR (in Signaling by Erythropoietin)
Followed by: step 2

Reaction 2: LYN phosphorylates CRKL in EPO:p-8Y-EPOR:p-12Y-JAK2:LYN:IRS2:CRKL:RAPGEF1
Equation: EPO:p-8Y-EPOR:p-12Y-JAK2:LYN:IRS2:CRKL:RAPGEF1 [plasma membrane] + ATP [cytosol] -> ADP [cytosol] + EPO:p-8Y-EPOR:p-12Y-JAK2:LYN:IRS2:p-CRKL:RAPGEF1 [plasma membrane]
Catalyst: EPO:p-8Y-EPOR:p-12Y-JAK2:LYN:IRS2:CRKL:RAPGEF1 [plasma membrane], protein tyrosine kinase activity (active unit: LYN) (EC 2.7.10.2)
LYN, in a complex with EPOR, phosphorylates CRKL bound to RAPGEF1 (Arai et al. 2001).
Where:
  EPO:p-8Y-EPOR:p-12Y-JAK2:LYN:IRS2:p-CRKL:RAPGEF1 = complex of p-CRKL:RAPGEF1, EPO:p-8Y-EPOR:p-12Y-JAK2:LYN:IRS2
  p-CRKL:RAPGEF1 = complex of RAPGEF1, p-CRKL
  p-CRKL: with O4'-phospho-L-tyrosine
Evidence (PubMed): 11443118
Followed by: step 3

Reaction 3: EPO:p-8Y-EPOR:p-12Y-JAK2:LYN:IRS2:p-CRKL:RAPGEF1 binds SHC1
Equation: EPO:p-8Y-EPOR:p-12Y-JAK2:LYN:IRS2:p-CRKL:RAPGEF1 [plasma membrane] + SHC1(1-583) [cytosol] -> EPO:p-8Y-EPOR:p-12Y-JAK2:LYN:IRS2:p-CRKL:RAPGEF1:SHC1 [plasma membrane]
After stimulation by EPO, CRKL associates with EPOR, is phosphorylated, and binds SHC1 (inferred from mouse homologs).
Where:
  EPO:p-8Y-EPOR:p-12Y-JAK2:LYN:IRS2:p-CRKL:RAPGEF1:SHC1 = complex of EPO:p-8Y-EPOR:p-12Y-JAK2:LYN:IRS2:p-CRKL:RAPGEF1, SHC1(1-583)
Followed by: step 4

Reaction 4: JAK2 phosphorylates SHC1 in EPO:p-8Y-EPOR:p-12Y-JAK2:LYN:p-CRKL:RABGEF1:SHC1
Equation: ATP [cytosol] + EPO:p-8Y-EPOR:p-12Y-JAK2:LYN:IRS2:p-CRKL:RAPGEF1:SHC1 [plasma membrane] -> ADP [cytosol] + EPO:p-8Y-EPOR:p-12Y-JAK2:LYN:IRS2:p-CRKL:RAPGEF1:p-Y-SHC1 [plasma membrane]
Catalyst: EPO:p-8Y-EPOR:p-12Y-JAK2:LYN:IRS2:p-CRKL:RAPGEF1:SHC1 [plasma membrane], protein tyrosine kinase activity (active unit: p-12Y-JAK2) (EC 2.7.10.2)
Phosphorylated JAK2 associated with the EPOR complex phosphorylates SHC1 (Damen et al. 1993, Verma et al. 2014) bound to CRKL in the EPOR complex. The phosphorylated SHC1 serves as a scaffold to bind downstream effectors including GRB2:VAV1 and GRB2:SOS1.
Where:
  EPO:p-8Y-EPOR:p-12Y-JAK2:LYN:IRS2:p-CRKL:RAPGEF1:p-Y-SHC1 = complex of EPO:p-8Y-EPOR:p-12Y-JAK2:LYN:IRS2:p-CRKL:RAPGEF1, p-Y-SHC1
  p-Y-SHC1: with O4'-phospho-L-tyrosine
Evidence (PubMed): 25092874, 8400282
Followed by: step 7, step 5

Reaction 5: EPO:phospho-EPOR:phospho-JAK2:LYN:IRS2:phospho-CRKL:RAPGEF1:phospho-SHC1 binds GRB2:VAV1
Equation: GRB2-1:VAV1 [cytosol] + EPO:p-8Y-EPOR:p-12Y-JAK2:LYN:IRS2:p-CRKL:RAPGEF1:p-Y-SHC1 [plasma membrane] -> EPO:p-8Y-EPOR:p-12Y-JAK2:LYN:IRS2:p-CRKL:RAPGEF1:p-Y-SHC1:GRB2:VAV1 [plasma membrane]
Phosphorylated SHC1 in a complex with the activated EPOR binds GRB2 bound to VAV1 (Hanazono et al. 1995, Hanazono et al. 1996, Odai et al. 1997). GRB2 exists in pre-assembled complexes with VAV1 (Hanazono et al. 1995), SOS1 (Odai et al. 1997), or CBL (Odai et al. 1997). VAV1 and SOS1 are guanine nucleotide exchange factors that activate the RAS signaling pathway.
Where:
  GRB2-1:VAV1 = complex of GRB2-1, VAV1
  EPO:p-8Y-EPOR:p-12Y-JAK2:LYN:IRS2:p-CRKL:RAPGEF1:p-Y-SHC1:GRB2:VAV1 = complex of GRB2-1:VAV1, EPO:p-8Y-EPOR:p-12Y-JAK2:LYN:IRS2:p-CRKL:RAPGEF1:p-Y-SHC1
Evidence (PubMed): 8677749, 7539782, 9209406
Followed by: step 6

Reaction 6: JAK2 phosphorylates VAV1 in EPO:p-8Y-EPOR:p-12Y-JAK2:LYN:IRS2:p-Y-CRKL:RASGEF1:p-Y-SHC1:GRB2:VAV1
Equation: EPO:p-8Y-EPOR:p-12Y-JAK2:LYN:IRS2:p-CRKL:RAPGEF1:p-Y-SHC1:GRB2:VAV1 [plasma membrane] + ATP [cytosol] -> ADP [cytosol] + EPO:p-8Y-EPOR:p-12Y-JAK2:LYN:IRS2:p-CRKL:RAPGEF1:p-Y-SHC1:GRB2:p-Y-VAV1 [plasma membrane]
Catalyst: EPO:p-8Y-EPOR:p-12Y-JAK2:LYN:IRS2:p-CRKL:RAPGEF1:p-Y-SHC1:GRB2:VAV1 [plasma membrane], protein tyrosine kinase activity (active unit: p-12Y-JAK2) (EC 2.7.10.2)
Phosphorylated JAK2 phosphorylates VAV1 bound to GRB2 in a large complex assembled on the phosphorylated EPOR (Odai et al. 1997, Shigematsu et al. 1997). Phosphorylation of VAV1 activates its guanine nucleotide exchange activity (inferred from the mouse homolog).
Where:
  EPO:p-8Y-EPOR:p-12Y-JAK2:LYN:IRS2:p-CRKL:RAPGEF1:p-Y-SHC1:GRB2:p-Y-VAV1 = complex of GRB2-1:p-Y-VAV1, EPO:p-8Y-EPOR:p-12Y-JAK2:LYN:IRS2:p-CRKL:RAPGEF1:p-Y-SHC1
  GRB2-1:p-Y-VAV1 = complex of GRB2-1, p-Y-VAV1
  p-Y-VAV1: with O4'-phospho-L-tyrosine
Evidence (PubMed): 9162069, 9209406
Followed by: step 8

Reaction 7: EPO:phospho-EPOR:phospho-JAK2:LYN:IRS2:phospho-CRKL:RAPGEF1:phospho-SHC1 binds GRB2:SOS1
Equation: GRB2-1:SOS1 [cytosol] + EPO:p-8Y-EPOR:p-12Y-JAK2:LYN:IRS2:p-CRKL:RAPGEF1:p-Y-SHC1 [plasma membrane] -> EPO:p-8Y-EPOR:p-12Y-JAK2:LYN:IRS2:p-CRKL:RAPGEF1:p-Y-SHC1:GRB2:SOS1 [plasma membrane]
Phosphorylated SHC1 in the EPOR complex serves as a scaffold to bind GRB2 bound to SOS1 (Damen et al. 1993, Odai et al. 1997). GRB2 may be pre-associated with VAV1 or SOS1, which are guanine nucleotide exchange factors for RAS, or with CBL, an ubiquitin ligase (Odai et al. 1997).
Where:
  GRB2-1:SOS1 = complex of GRB2-1, SOS1
  EPO:p-8Y-EPOR:p-12Y-JAK2:LYN:IRS2:p-CRKL:RAPGEF1:p-Y-SHC1:GRB2:SOS1 = complex of GRB2-1:SOS1, EPO:p-8Y-EPOR:p-12Y-JAK2:LYN:IRS2:p-CRKL:RAPGEF1:p-Y-SHC1
Evidence (PubMed): 9209406, 8400282
Followed by: step 8

Reaction 8: EPO:phospho-EPOR:phospho-JAK2:LYN:IRS2:phospho-CRKL:RAPGEF1:GRB2-1:SOS1,phospho-VAV1 mediates exchange of GTP for GDP bound to RAS
Equation: p21 RAS:GDP [plasma membrane] + GTP [cytosol] -> GDP [cytosol] + p21 RAS:GTP [plasma membrane]
Catalyst: EPO:p-8Y-EPOR:p-12Y-JAK2:LYN:IRS2:p-CRKL:RAPGEF1:p-Y-SHC1:GRB2:SOS1,p-Y-VAV1 [plasma membrane], guanyl-nucleotide exchange factor activity (active unit: SOS1,p-Y-VAV1)
SOS1 and phospho-VAV1 bound to GRB2 in a complex with the activated EPOR catalyze the exchange of GDP for GTP bound to RAS proteins, yielding RAS:GTP (Komatsu et al. 1992, Torti et al. 1992). RAS:GTP then activates RAF1 and ERK1 and ERK2. EPO is observed to activate HRAS (Komatsu et al. 1992, Torti et al. 1992), KRAS, and NRAS (inferred from mouse homologs). KRAS appears to be particularly important for erythropoiesis since deletion of KRAS causes anemia in mouse.
Where:
  p21 RAS:GDP = complex of GDP, mature p21 RAS
  mature p21 RAS = any of S-Farn-Me-PalmS KRAS4A, S-Farn-Me PalmS NRAS, S-Farn-Me-2xPalmS HRAS, S-Farn-Me KRAS4B
  S-Farn-Me-PalmS KRAS4A: with S-farnesyl-L-cysteine methyl ester at 186, S-palmitoyl-L-cysteine at 180
  S-Farn-Me PalmS NRAS: with S-farnesyl-L-cysteine methyl ester at 186, S-palmitoyl-L-cysteine at 181
  S-Farn-Me-2xPalmS HRAS: with S-farnesyl-L-cysteine methyl ester at 186, S-palmitoyl-L-cysteine at 181, S-palmitoyl-L-cysteine at 184
  S-Farn-Me KRAS4B: with S-farnesyl-L-cysteine methyl ester at 185
  p21 RAS:GTP = complex of GTP, mature p21 RAS
  EPO:p-8Y-EPOR:p-12Y-JAK2:LYN:IRS2:p-CRKL:RAPGEF1:p-Y-SHC1:GRB2:SOS1,p-Y-VAV1 = any of EPO:p-8Y-EPOR:p-12Y-JAK2:LYN:IRS2:p-CRKL:RAPGEF1:p-Y-SHC1:GRB2:SOS1, EPO:p-8Y-EPOR:p-12Y-JAK2:LYN:IRS2:p-CRKL:RAPGEF1:p-Y-SHC1:GRB2:p-Y-VAV1
Evidence (PubMed): 1377053, 1569084

Participating genes (14): CRKL, EPO, EPOR, GRB2, HRAS, IRS2, JAK2, KRAS, LYN, NRAS, RAPGEF1, SHC1, SOS1, VAV1